Organism: Phocaeicola vulgatus ATCC 8482
EC: 2.2.1.13
Specific function: Involved in catabolism of D-apiose. Catalyzes the transfer of the glycolaldehyde group from apulose-4-phosphate to D-glyceraldehyde 3-phosphate, generating dihydroxyacetone phosphate and D-xylulose-5-phosphate.
Domains: Transket_pyr (PF02779), Transketolase_C (PF02780)

Pathways
Biosynthesis of amino acids (map01230); Biosynthesis of secondary metabolites (map01110); Carbon metabolism (map01200); Microbial metabolism in diverse environments (map01120); Pentose phosphate pathway (map00030)

Gene Ontology
Biological process: carbohydrate metabolic process
Molecular function: transferase activity

References
PMID 17579514, PMID 29867142

Protein: Apulose-4-phosphate transketolase subunit B (gene APTB, UniProt A6KXB3, HMDBP13097); also called Apulose-4-phosphate transketolase C-terminal subunit